One subsystem of OptFlux repository model Arabidopsis_core_model, a genome-scale metabolic model of Arabidopsis thaliana: 4 reactions and 4 genes.

1. AL synthase, EC 2.2.1.6
   Pyruvate + 2-(alpha-Hydroxyethyl)thiamine diphosphate → ThPP, Thiamine pyrophosphate + 2-Acetolactate  (chloroplast)
   Genes: 2*(CSR1 [AT3G48560])

2. Ketol-acid reductoisomerase, EC 1.1.1.86
   2-Acetolactate ⇌ 3-Hydroxy-3-methyl-2-oxobutanoic acid  (chloroplast)
   Genes: AT3G58610

3. Ketol-acid reductoisomerase, EC 1.1.1.86
   H+, proton + NADPH + 3-Hydroxy-3-methyl-2-oxobutanoic acid → NADP+ + 2,3-Dihydroxy-3-methylbutanoate  (chloroplast)
   Genes: AT3G58610

4. DH-acid dehydratase, EC 4.2.1.9
   2,3-Dihydroxy-3-methylbutanoate → H2O, water + 3-Methyl-2-oxobutanoate  (chloroplast)
   Genes: AT3G23940

Subsystem: leucine synthesis, valine synthesis